Curated chemical-gene interactions, Comparative Toxicogenomics Database
Organism: Rattus norvegicus

The compound results in increased secretion of protein:
- Prl (PMID 26811345)

Effects on cell and tissue processes:
- [the compound affects glutathione metabolic process] which results in decreased abundance of Glutathione, in Uterus (PMID 26811345)
- [the compound affects glutathione metabolic process] which results in decreased abundance of Glutathione, in Ovary (PMID 26811345)
- the compound results in decreased glutathione transferase activity, in Ovary (PMID 26811345)
- the compound results in decreased glutathione transferase activity, in Uterus (PMID 26811345)
- [the compound results in increased membrane lipid catabolic process] which results in increased abundance of Malondialdehyde, in Uterus (PMID 26811345)
- the compound results in increased negative regulation of estrogen secretion, in Plasma (PMID 26811345)
- the compound results in increased negative regulation of superoxide dismutase activity, in Uterus (PMID 26811345)
- the compound results in increased positive regulation of glutathione peroxidase activity, in Uterus (PMID 26811345)
- the compound results in increased positive regulation of hydrogen peroxide biosynthetic process, in Uterus (PMID 26811345)

Compound: Artemether (MeSH D000077549)
